3-chlorocatechol degradation III (meta pathway) (MetaCyc pathway; reactions matched in BKMS-react)

- no enzyme assigned: 3-chlorocatechol + dioxygen = 5-chlorocarbonyl-2-hydroxy-penta-2,4-dienate + H+
   note: natural substrates
   ids: MetaCyc RXN-10419
- no enzyme assigned: 5-chlorocarbonyl-2-hydroxy-penta-2,4-dienate + H2O = (2Z,4E)-2-hydroxyhexa-2,4-dienedioate + H+ + chloride
   note: natural substrates
   ids: MetaCyc RXN-10420
- 2-hydroxymuconate tautomerase (EC 5.3.2.6) [Bacillus subtilis subsp. subtilis str. 168 ywhB];  (EC 5.3.2.M1): (2Z,4E)-2-hydroxyhexa-2,4-dienedioate = (3E)-2-oxohex-3-enedioate
   note: |FRAME: CPD-13339| spontaneously converts to |FRAME: CPD-8742| in an aqueous solution, but the process is slow (about a 7-min half-life under the experimental conditions) |CITS: [9573204]|.; natural substrates
   ids: KEGG R03966; MetaCyc RXN-12354,RXN-8529; SABIO-RK 3703; BRENDA BR50210,BS419260,BS419261,BS419897
- 2-oxo-3-hexenedioate decarboxylase (EC 4.1.1.77): (3E)-2-oxohex-3-enedioate + H+ = (2Z)-2-hydroxypenta-2,4-dienoate + CO2
   note: natural substrates
   ids: MetaCyc 4.1.1.77-RXN
Gene names in square brackets are Swiss-Prot proteins with that EC number.